ethyl-3-(N-n-butyl-N-acetyl)aminopropionate
Drosophila melanogaster, Comparative Toxicogenomics Database, MeSH C462400

Interactions in context:
- OR42A protein affects the susceptibility to ethyl-3-(N-n-butyl-N-acetyl)aminopropionate (PMID 21436880)
